Organism: Ehrlichia canis (strain Jake)

Member: Phosphomethylpyrimidine synthase, gene thiC (Ecaj_0278), UniProt Q3YSI0, EC 4.1.99.17
  5-amino-1-(5-phospho-beta-D-ribosyl)imidazole + S-adenosyl-L-methionine = 4-amino-2-methyl-5-(phosphooxymethyl)pyrimidine + CO + 5'-deoxyadenosine + formate + L-methionine + 3 H(+) [RHEA:24840]
  Cofactors: [4Fe-4S] cluster
  Function: Catalyzes the synthesis of the hydroxymethylpyrimidine phosphate (HMP-P) moiety of thiamine from aminoimidazole ribotide (AIR) in a radical S-adenosyl-L-methionine (SAM)-dependent reaction.
  Evidence for the pathway: by sequence model

Pathway: thiamine diphosphate biosynthesis (cofactor biosynthesis) in Ehrlichia canis (strain Jake).
